# The Alanine or Glycine:Cation Symporter (AGCS) Family (TC 2.A.25)

Transporter Classification Database family. Class 2: Electrochemical Potential-driven Transporters; subclass 2.A: Porters (uniporters, symporters, antiporters). Superfamily: APC Superfamily. 10 transport systems.

2.A.25.1.1  Alanine (or glycine):Na+ symporter
Example: DagA of Alteromonas haloplanktis [Bacteria]
Substrates: sodium(1+), glycine, alanine
Protein: dagA (P30144) - Na(+)-linked D-alanine glycine permease - Pseudoalteromonas haloplanktis (Alteromonas haloplanktis) - 11 TMS - Cell membrane / Multi-pass membrane protein
PMIDs: 1447975
Pfam: PF01235

2.A.25.1.2  Alanine:Na+ (or H+) symporter (Kamata et al. 1992; Kanamori et al. 1999). The sequence as reported appears to lack the first 45 aas and the first two tMSs, probably because of incorrect initiation codon selection.
Example: Acp of thermophilic bacterium PS-3 [Bacteria]
Substrates: sodium(1+), hydron, alanine
Protein: acp (P30145) - Sodium/proton-dependent alanine carrier protein - Bacillus sp. (strain PS3) - 9 TMS - Cell membrane / Multi-pass membrane protein
PMIDs: 1400476
Pfam: PF01235

2.A.25.1.3  Alanine:Na+ symporter, AgcS (Moore and Leigh, 2005)
Example: AgcS of Methanococcus maripaludis (CAF31067) [Archaea]
Substrates: sodium(1+), alanine
Protein: agcS (Q6LX42) - Sodium/alanine symporter AgcS - Methanococcus maripaludis (strain DSM 14266 / JCM 13030 / NBRC 101832 / S2 / LL) - 11 TMS - Cell outer membrane
Structures: 6CSE, 6CSF
PMIDs: 15466049
Pfam: PF01235

2.A.25.1.4  The putative glycine porter, GlyP. Regulated by Glycine riboswitch (Rodionov et al. 2011)
Example: GlyP of Shewanella oneidensis (Q8EII1) [Proteobacteria, Firmicutes]
Substrates: glycine
Protein: Q8EII1 - Sodium:alanine symporter family protein - shewanella oneidensis - 11 TMS - Secreted
PMIDs: 12368813
Pfam: PF01235

2.A.25.1.5  Amino-acid carrier protein, AlsT. Negatively regulated by TnrA (Yoshida et al. 2003).
Example: AlsT of Bacillus subtilis [Bacilli]
Substrates: alanine
Protein: alsT (Q45068) - Amino-acid carrier protein AlsT - Bacillus subtilis (strain 168) - 11 TMS - Cell membrane / Multi-pass membrane protein
PMIDs: 8969507, 9384377, 7710280, 12823818
Pfam: PF01235

2.A.25.1.6  Putative bifunctional protein of 748 aas and 12 TMSs with an N-terminal sodium:alanine symporter domain and a C-terminal phosphatidylserine decarboxylase proenzyme domain.
Example: Bifunctional protein of Leptospira biflexa [Spirochaetes]
Substrates: sodium(1+), alanine
Protein: B0SM05 - Bifunctional protein: Sodium:alanine symporter/Phosphatidylserine decarboxylase proenzyme putative membrane protein - Leptospira biflexa serovar Patoc (strain Patoc 1 / ATCC 23582 / Paris) - 12 TMS

2.A.25.1.7  Putative alanine/glycine transporter of 443 aas and 11 TMSs.
Example: PP of Anaplasma phagocytophilum [Proteobacteria]
Substrates: glycine, alanine
Protein: S5PD21 - Transporter - Anaplasma phagocytophilum str. JM - 11 TMS

2.A.25.1.8  Putative alanine/glycine transporter of 447 aas and 11 TMSs.
Example: Putative transporter of Clostridium novyi [Firmicutes]
Substrates: glycine, alanine
Protein: A0Q2F5 - Sodium:alanine symporter family protein, putative - Clostridium novyi (strain NT) - 11 TMS

2.A.25.1.9  Probable Glycine/alanine/asparagine/glutamine uptake porter, AgcS (Bualuang et al. 2014).
Example: AgcS of Pseudomonas aeruginosa [Proteobacteria]
Substrates: glycine, alanine, asparagine, glutamine
Protein: W0WFC6 - Sodium/alanine symporter AgcS - Pseudomonas aeruginosa MH38 - 11 TMS

2.A.25.1.10  Putative Ala/Gly transporter of 476 aas and 11 TMSs, YaaJ
Example: YaaJ of E. coli
Substrates: glycine, alanine
Protein: yaaJ (P30143) - Putative sodium/alanine symporter YaaJ - Escherichia coli (strain K12) - 11 TMS - Cell inner membrane / Multi-pass membrane protein